A drug

[Properties]
- Formula: C16H23NO2
- Exact mass: 261.1729
- Mol weight: 261.36

[Efficacy]
- Analgesic (narcotic), Opioid receptor agonist

[Pathways of the targets]
- Neuroactive ligand-receptor interaction (hsa04080)

[Class]
- Neuropsychiatric agent
- DG01564 Opioid receptor agonist
- DG01563 mu-Opioid receptor agonist
- Analgesic
- DG01984 Opioid analgesics

The drug described above: Alphaprodine (INN)
KEGG drug D12678
